Left side:
- a 1-acyl-sn-glycero-3-phosphate [1-acyl-sn-glycerol 3-phosphate(2−)]: CHEBI:57970; formula C4H6O7PR, charge -2; SMILES *C(=O)OC[C@@H](O)COP(=O)([O-])[O-]
- hexadecanoyl-CoA [palmitoyl-CoA(4−)]: CHEBI:57379; formula C37H62N7O17P3S, charge -4; SMILES CCCCCCCCCCCCCCCC(=O)SCCNC(=O)CCNC(=O)[C@H](O)C(C)(C)COP(=O)([O-])OP(=O)([O-])OC[C@H]1O[C@@H](n2cnc3c(N)ncnc32)[C@H](O)[C@@H]1OP(=O)([O-])[O-]
Right side:
- 1-acyl-2-hexadecanoyl-sn-glycero-3-phosphate [1-acyl-2-hexadecanoyl-sn-glycero-3-phosphate(2−)]: CHEBI:64862; formula C20H36O8PR, charge -2; SMILES *C(=O)OC[C@H](COP(=O)([O-])[O-])OC(=O)CCCCCCCCCCCCCCC
- CoA [coenzyme A(4−)]: CHEBI:57287; formula C21H32N7O16P3S, charge -4; SMILES CC(C)(COP(=O)([O-])OP(=O)([O-])OC[C@H]1O[C@@H](n2cnc3c(N)ncnc32)[C@H](O)[C@@H]1OP(=O)([O-])[O-])[C@@H](O)C(=O)NCCC(=O)NCCS
Reaction SMILES (left to right): *C(=O)OC[C@@H](O)COP(=O)([O-])[O-].CCCCCCCCCCCCCCCC(=O)SCCNC(=O)CCNC(=O)[C@H](O)C(C)(C)COP(=O)([O-])OP(=O)([O-])OC[C@H]1O[C@@H](N2C=NC3=C2N=CN=C3N)[C@H](O)[C@@H]1OP(=O)([O-])[O-]>>*C(=O)OC[C@]([H])(COP(=O)([O-])[O-])OC(=O)CCCCCCCCCCCCCCC.CC(C)(COP(=O)([O-])OP(=O)([O-])OC[C@H]1O[C@@H](N2C=NC3=C2N=CN=C3N)[C@H](O)[C@@H]1OP(=O)([O-])[O-])[C@@H](O)C(=O)NCCC(=O)NCCS
Status: approved, chemically balanced.

Enzymes curated in Swiss-Prot (4 proteins, 4 organisms):
- Rattus norvegicus (Rat): Lpcat1, Lysophosphatidylcholine acyltransferase 1 (Q1HAQ0; physiological direction left-to-right; experimental; PMID:16864775)
- Danio rerio (Zebrafish) (Brachydanio rerio): lpcat1, Lysophosphatidylcholine acyltransferase 1 (Q1LWG4; physiological direction left-to-right; by similarity)
- Homo sapiens (Human): LPCAT1, Lysophosphatidylcholine acyltransferase 1 (Q8NF37; physiological direction left-to-right; by similarity)
- Mus musculus (Mouse): Lpcat1, Lysophosphatidylcholine acyltransferase 1 (Q3TFD2; physiological direction left-to-right; by similarity)

Literature: PMID:22560221, PMID:20694142, PMID:16864775

These participants make up RHEA:33315: a 1-acyl-sn-glycero-3-phosphate + hexadecanoyl-CoA = 1-acyl-2-hexadecanoyl-sn-glycero-3-phosphate + CoA
Gene Ontology function: GO:0003841 1-acylglycerol-3-phosphate O-acyltransferase activity
Specific form of: a 1-acyl-sn-glycero-3-phosphate + an acyl-CoA = a 1,2-diacyl-sn-glycero-3-phosphate + CoA (RHEA:19709)
General form of 2 reaction(s):
- 1-hexadecanoyl-sn-glycero-3-phosphate + hexadecanoyl-CoA = 1,2-dihexadecanoyl-sn-glycero-3-phosphate + CoA (RHEA:35903)
- 1-(9Z-octadecenoyl)-sn-glycero-3-phosphate + hexadecanoyl-CoA = 1-(9Z)-octadecenoyl-2-hexadecanoyl-sn-glycero-3-phosphate + CoA (RHEA:37143)
